References for The Nocardial Hetero-oligomeric Cell Wall Channel (NfpA/B) Family (TC 1.B.58)
============================================================

Klackta C., Knorzer P., Riess F. and Benz R. (2011). Hetero-oligomeric cell wall channels (porins) of Nocardia farcinica. Biochim Biophys Acta. 1808(6):1601-10.
Nishida, S., Y. Morinaga, H. Obata, and T. Mizuno. (2011). Identification of the N-terminal region of TjZNT2, a Zrt/Irt-like protein family metal transporter, as a novel functional region involved in metal ion selectivity. FEBS J. 278: 851-858.
Parkin, J. and S. Khalid. (2014). Atomistic molecular-dynamics simulations enable prediction of the arginine permeation pathway through OccD1/OprD from Pseudomonas aeruginosa. Biophys. J. 107: 1853-1861.
Singh, P.R., H. Bajaj, R. Benz, M. Winterhalter, and K.R. Mahendran. (2015). Transport across the outer membrane porin of mycolic acid containing actinomycetales: Nocardia farcinica. Biochim. Biophys. Acta. 1848: 654-661.